8-demethyl-8-(dimethylamino)riboflavin (cpd35687) in ModelSEED biochemistry

formula C18H23N5O6, charge 0, mass 404.402; SMILES Cc1cc2nc3c(=O)[nH]c(=O)nc-3n(C[C@H](O)[C@H](O)[C@H](O)CO)c2cc1N(C)C; InChIKey IGQLDUYTWDABFK-GUTXKFCHSA-N

Synonyms: 1-deoxy-1-[8-(dimethylamino)-7-methyl-2,4-dioxo-2H-benzo[g]pteridin-3-id-10(4H)-yl]-D-ribitol; roseoflavin

MetaCyc CPD-19833; ChEBI 136521

Formed in:
- 2 S-Adenosyl-L-methionine + 8-amino-8-demethylriboflavin <=> 2 S-Adenosyl-homocysteine + 2 H+ + 8-demethyl-8-(dimethylamino)riboflavin (rxn43020, EC 2.1.1.343)
- S-Adenosyl-L-methionine + 8-demethyl-8-(methylamino)riboflavin <=> S-Adenosyl-homocysteine + H+ + 8-demethyl-8-(dimethylamino)riboflavin (rxn47131)
Consumed in:
- ATP + 8-demethyl-8-(dimethylamino)riboflavin <=> ADP + H+ + 8-demethyl-8-(dimethylamino)riboflavin 5'-phosphate (rxn43488)